EC 1.1.1.282: quinate/shikimate dehydrogenase [NAD(P)+] (BRENDA) (part 1 of 3)
Reaction: L-quinate + NAD(P)+ = 3-dehydroquinate + NAD(P)H + H+
Class: Oxidoreductases > Acting on the CH-OH group of donors > With NAD+ or NADP+ as acceptor
Synonyms: cgl0424, cgR_0495, dehydroquinate dehydratase-shikimate dehydrogenase, More, NAD+ cofactor-specific QDH, NAD+-dependent enzyme quinate/shikimate dehydrogenase, NADP+ cofactor-specific QDH, NADP+-specific DHQD-QDH, PintaQDH, Poptr2, Poptr3, Poptr4, QDH, QSDH, qsuD, quinate dehydrogenase, quinate/shikimate 5-dehydrogenase, quinate/shikimate dehydrogenase, rifI, RifI2, SDH, SDH/QDH, sdhL, shikimate/quinate dehydrogenase, YdiB
KEGG pathways: Biosynthesis of secondary metabolites; Phenylalanine, tyrosine and tryptophan biosynthesis
MetaCyc pathways: chorismate biosynthesis from 3-dehydroquinate; quinate degradation II; shikimate degradation II
BRENDA pathways: chorismate metabolism

Protein in Escherichia coli: ydiB (P0A6D5) [Michel 2003, Benach 2003, Lindner 2005, Singh 2005]; studied in [Garcia 2016, Garcia 2017]
Reaction and mechanism in Escherichia coli: L-quinate + NAD(P)+ = 3-dehydroquinate + NAD(P)H + H+ (reaction mechanism) [Michel 2003]; shikimate + NAD(P)+ = 3-dehydroshikimate + NAD(P)H + H+ (reaction mechanism) [Michel 2003]; L-quinate + NAD(P)+ = 3-dehydroquinate + NAD(P)H + H+ (reaction mechanism, in which an aspartate acts as the general acid/base catalyst during the hydride transfer) [Benach 2003]; shikimate + NAD(P)+ = 3-dehydroshikimate + NAD(P)H + H+ (reaction mechanism, in which an aspartate acts as the general acid/base catalyst during the hydride transfer) [Benach 2003]
Natural substrates and products in Escherichia coli: YdiB may be involved in shikimate pathway or may be essential for growth of the organism with quinate as a sole carbon source [Michel 2003]; 3-dehydroshikimate + NAD(P)H + H+ -> shikimate + NAD(P)+ (YdiB catalyzes the reduction of 3-dehydroshikimate to shikimate as part of the shikimate pathway) [Benach 2003]; L-quinate + NAD+ -> 3-dehydroquinate + NADH + H+ [Garcia 2016]; the synthesis of quinate results from the reduction of 3-dehydroquinate by YdiB before its conversion to 3-dehydroshikimate. In Escherichia coli strain W3110.shik, YdiB, rather than AroE, catalyzes the oxidation of shikimate to 3-dehydroshikimate and the reduction of 3-dehydroquinate to quinate [Garcia 2016]; shikimate + NAD+ -> 3-dehydroshikimate + NADH + H+ [Garcia 2016]; L-quinate + NAD+ <=> 3-dehydroquinate + NADH + H+ [Garcia 2017]; shikimate + NAD+ <=> 3-dehydroshikimate + NADH + H+ [Garcia 2017]
Substrates and products in Escherichia coli: L-quinate + NAD(P)+ -> 3-dehydroquinate + NAD(P)H + H+ (YdiB is a dual specific quinate/shikimate dehydrogenase that utilizes either NAD+ or NADP+ as cofactor, YdiB is equally active with shikimate or quinate, but has a tendency to be more efficient with NAD+ than with NADP+, detailed structure of YdiB, mechanism) [Michel 2003]; L-quinate + NAD+ <=> 3-dehydroquinate + NADH + H+ [Michel 2003]; shikimate + NAD(P)+ -> 3-dehydroshikimate + NAD(P)H + H+ (YdiB is a dual specific quinate/shikimate dehydrogenase that utilizes either NAD+ or NADP+ as cofactor, YdiB is equally active with shikimate or quinate, but has a tendency to be more efficient with NAD+ than with NADP+, detailed structure of YdiB, mechanism; product: model for 3-dehydroshikimate recognition) [Michel 2003]; L-quinate + NAD(P)+ <=> 3-dehydroquinate + NAD(P)H + H+ (detailed strucure of YdiB, specificity for binding NAD+/NADH over NADP+/NADPH) [Benach 2003]; shikimate + NAD(P)+ <=> 3-dehydroshikimate + NAD(P)H + H+ (detailed strucure of YdiB, catalytic mechanism, specificity for binding NAD+/NADH over NADP+/NADPH) [Benach 2003]; 3-dehydroquinate + NADPH + H+ <=> L-quinate + NADP+ [Lindner 2005]; 3-dehydroshikimate + NADH + H+ <=> shikimate + NAD+ [Lindner 2005]; L-quinate + NADP+ <=> 3-dehydroquinate + NADPH + H+ [Lindner 2005]; shikimate + NAD+ <=> 3-dehydroshikimate + NADH + H+ [Lindner 2005, Singh 2005]; L-quinate + NAD(P)+ -> 3-dehydroquinate + NAD(P)H + H+ [Garcia 2017]; shikimate + NAD(P)+ -> 3-dehydroshikimate + NAD(P)H + H+ [Garcia 2017]
Cofactors in Escherichia coli: NAD+ (utilizes either NAD+ or NADP+ as a cofactor, tendency to be more efficient with NAD+ than with NADP+, mode of binding) [Michel 2003]; NADP+ (utilizes either NAD+ or NADP+ as a cofactor, tendency to be more efficient with NAD+ than with NADP+, mode of binding) [Michel 2003]; NAD+ (NAD+ binding site, bound very tightly, NAD+ is bound to the Rossmann domain in an elongated fashion with the nicotinamide ring in the pro-R conformation, specificity for binding NAD+ over NADP+) [Benach 2003]; NADH (specificity for binding NADH over NADPH) [Benach 2003]; NADP+ (specificity for binding NAD+ over NADP+) [Benach 2003]; NADPH (specificity for binding NADH over NADPH) [Benach 2003]; NAD+ [Lindner 2005, Singh 2005, Garcia 2016, Garcia 2017]; NADH [Lindner 2005, Garcia 2016, Garcia 2017]; NADP+ [Lindner 2005]; NADPH [Lindner 2005]
KM in Escherichia coli: 0.02 mM for shikimate (pH 9, 20°C, cosubstrate NAD+) [Michel 2003]; 0.041 mM for L-quinate (pH 9, 20°C, cosubstrate NAD+) [Michel 2003]; 0.087 mM for NAD+ (pH 9, 20°C, cosubstrate shikimate) [Michel 2003]; 0.1 mM for NADP+ (pH 9, 20°C, cosubstrate shikimate) [Michel 2003]; 0.116 mM for NAD+ (pH 9, 20°C, cosubstrate L-quinate) [Michel 2003]; 0.12 mM for shikimate (pH 9, 20°C, cosubstrate NADP+) [Michel 2003]; 0.5 mM for NADP+ (pH 9, 20°C, cosubstrate L-quinate) [Michel 2003]; 0.555 mM for L-quinate (pH 9, 20°C, cosubstrate NADP+) [Michel 2003]; 0.0004 mM for NAD+ (mutant K71A, in the presence of shikimate, 20°C, pH 9.0) [Lindner 2005]; 0.0017 mM for shikimate (mutant S67A, 20°C, pH 9.0) [Lindner 2005]; 0.002 mM for NAD+ (mutant K71A, in the presence of L-quinate, 20°C, pH 9.0) [Lindner 2005]; 0.0028 mM for shikimate (mutant Q262A, 20°C, pH 9.0) [Lindner 2005]; 0.0029 mM for shikimate (wild type enzyme, 20°C, pH 9.0) [Lindner 2005]; 0.0032 mM for shikimate (mutant S22A, 20°C, pH 9.0) [Lindner 2005]; 0.0032 mM for shikimate (mutant Y39F, 20°C, pH 9.0) [Lindner 2005]; 0.0054 mM for L-quinate (mutant Y39F, 20°C, pH 9.0) [Lindner 2005]; 0.0057 mM for L-quinate (mutant S22A, 20°C, pH 9.0) [Lindner 2005]; 0.0068 mM for NAD+ (mutant D107A, in the presence of shikimate, 20°C, pH 9.0) [Lindner 2005]; 0.0091 mM for L-quinate (wild type enzyme, 20°C, pH 9.0) [Lindner 2005]; 0.0107 mM for NAD+ (mutant Q262A, in the presence of shikimate, 20°C, pH 9.0) [Lindner 2005]; 0.0121 mM for NAD+ (mutant S67A, in the presence of L-quinate, 20°C, pH 9.0) [Lindner 2005]; 0.0122 mM for NAD+ (wild type enzyme, in the presence of shikimate, 20°C, pH 9.0) [Lindner 2005]; 0.0125 mM for NAD+ (mutant Y39F, in the presence of L-quinate, 20°C, pH 9.0) [Lindner 2005]; 0.0126 mM for NAD+ (mutant S67A, in the presence of shikimate, 20°C, pH 9.0) [Lindner 2005]; 0.0136 mM for L-quinate (mutant Q262A, 20°C, pH 9.0) [Lindner 2005]; 0.0142 mM for NAD+ (mutant Q262A, in the presence of L-quinate, 20°C, pH 9.0) [Lindner 2005]; 0.0157 mM for L-quinate (mutant S67A, 20°C, pH 9.0) [Lindner 2005]; 0.0158 mM for NAD+ (mutant T106A, in the presence of shihikimat, 20°C, pH 9.0) [Lindner 2005]; 0.0158 mM for NAD+ (mutant Y39F, in the presence of shikimate, 20°C, pH 9.0) [Lindner 2005]; 0.0168 mM for NAD+ (mutant S22A, in the presence of L-quinate, 20°C, pH 9.0) [Lindner 2005]; 0.018 mM for NAD+ (mutant S22A, in the presence of shikimate, 20°C, pH 9.0) [Lindner 2005]; 0.0184 mM for NAD+ (wild type enzyme, in the presence of L-quinate, 20°C, pH 9.0) [Lindner 2005]
KM in Escherichia coli: 0.0578 mM for NAD+ (mutant T106A, in the presence of L-quinate, 20°C, pH 9.0) [Lindner 2005]; 0.199 mM for shikimate (mutant T106A, 20°C, pH 9.0) [Lindner 2005]; 0.513 mM for shikimate (mutant K71A, 20°C, pH 9.0) [Lindner 2005]; 20.52 mM for L-quinate (mutant T106A, 20°C, pH 9.0) [Lindner 2005]; 32.68 mM for L-quinate (mutant K71A, 20°C, pH 9.0) [Lindner 2005]; 40.07 mM for shikimate (mutant D107A, 20°C, pH 9.0) [Lindner 2005]
kcat in Escherichia coli: 0.05 s-1 for NADP+ (pH 9, 20°C, cosubstrate L-quinate) [Michel 2003]; 0.05 s-1 for shikimate (pH 9, 20°C, cosubstrate NAD+) [Michel 2003]; 0.05 s-1 for L-quinate (pH 9, 20°C, cosubstrate NAD+ or NADP+) [Michel 2003]; 0.05 s-1 for NAD+ (pH 9, 20°C, cosubstrate shikimate or L-quinate) [Michel 2003]; 0.117 s-1 for shikimate (pH 9, 20°C, cosubstrate NADP+) [Michel 2003]; 0.117 s-1 for NADP+ (pH 9, 20°C, cosubstrate shikimate) [Michel 2003]; 0.004 s-1 for NAD+ (mutant K71A, in the presence of L-quinate, 20°C, pH 9.0) [Lindner 2005]; 0.011 s-1 for shikimate (mutant K71A, 20°C, pH 9.0) [Lindner 2005]; 0.012 s-1 for L-quinate (mutant K71A, 20°C, pH 9.0) [Lindner 2005]; 0.012 s-1 for NAD+ (mutant K71A, in the presence of shikimate, 20°C, pH 9.0) [Lindner 2005]; 0.022 s-1 for NAD+ (mutant D107A, in the presence of shikimate, 20°C, pH 9.0) [Lindner 2005]; 0.022 s-1 for NAD+ (mutant Q262A, in the presence of shikimate, 20°C, pH 9.0) [Lindner 2005]; 0.023 s-1 for NAD+ (mutant S67A, in the presence of L-quinate, 20°C, pH 9.0) [Lindner 2005]; 0.024 s-1 for L-quinate (mutant S67A, 20°C, pH 9.0) [Lindner 2005]; 0.043 s-1 for NAD+ (mutant Q262A, in the presence of L-quinate, 20°C, pH 9.0) [Lindner 2005]; 0.05 s-1 for shikimate (mutant Q262A, 20°C, pH 9.0) [Lindner 2005]; 0.05 s-1 for L-quinate (mutant Q262A, 20°C, pH 9.0) [Lindner 2005]; 0.054 s-1 for shikimate (mutant T106A, 20°C, pH 9.0) [Lindner 2005]; 0.06 s-1 for L-quinate (mutant Y39F, 20°C, pH 9.0) [Lindner 2005]; 0.068 s-1 for L-quinate (mutant S22A, 20°C, pH 9.0) [Lindner 2005]; 0.082 s-1 for NAD+ (mutant S22A, in the presence of L-quinate, 20°C, pH 9.0) [Lindner 2005]; 0.09 s-1 for NAD+ (mutant Y39F, in the presence of L-quinate, 20°C, pH 9.0) [Lindner 2005]; 0.091 s-1 for shikimate (wild type enzyme, 20°C, pH 9.0) [Lindner 2005]; 0.105 s-1 for NAD+ (wild type enzyme, in the presence of shikimate, 20°C, pH 9.0) [Lindner 2005]; 0.108 s-1 for NAD+ (mutant T106A, in the presence of shihikimat, 20°C, pH 9.0) [Lindner 2005]; 0.109 s-1 for shikimate (mutant S22A, 20°C, pH 9.0) [Lindner 2005]; 0.113 s-1 for L-quinate (wild type enzyme, 20°C, pH 9.0) [Lindner 2005]; 0.122 s-1 for NAD+ (mutant T106A, in the presence of L-quinate, 20°C, pH 9.0) [Lindner 2005]; 0.132 s-1 for shikimate (mutant D107A, 20°C, pH 9.0) [Lindner 2005]; 0.142 s-1 for NAD+ (wild type enzyme, in the presence of L-quinate, 20°C, pH 9.0) [Lindner 2005]; 0.148 s-1 for shikimate (mutant S67A, 20°C, pH 9.0) [Lindner 2005]; 0.153 s-1 for NAD+ (mutant S22A, in the presence of shikimate, 20°C, pH 9.0) [Lindner 2005]
kcat in Escherichia coli: 0.178 s-1 for NAD+ (mutant S67A, in the presence of shikimate, 20°C, pH 9.0) [Lindner 2005]; 0.187 s-1 for shikimate (mutant Y39F, 20°C, pH 9.0) [Lindner 2005]; 0.233 s-1 for L-quinate (mutant T106A, 20°C, pH 9.0) [Lindner 2005]; 0.24 s-1 for NAD+ (mutant Y39F, in the presence of shikimate, 20°C, pH 9.0) [Lindner 2005]
Specific activity in Escherichia coli: YdiB has a low specific activity [Michel 2003]
Function in Escherichia coli: evolution (Escherichia coli constitutively expresses two shikimate dehydrogenase paralogues, AroE and the NAD+-dependent enzyme quinate/shikimate dehydrogenase (YdiB), sharing 25% sequence identity. While AroE is NADP+-dependent, YdiB uses NADP+ or NAD+. Contrary to AroE, YdiB displays a clear activity on quinate, with either NADP+ or NAD+ as a cofactor in addition to shikimate) [Garcia 2017]; malfunction (in the ydiB knockout mutant, QA production is 6.17% relative to SA (mol/mol), indicating that the inactivation of ydiB is a suitable strategy to reduce QA production below 10% (mol/mol) relative to SA in culture fermentations for SA production. The inactivation of ydiB in Escherichia coli strain PB12.SA22 and the reduction in QA production support the role of YdiB in the synthesis of this compound from DHQ. In the absence of YdiB, the DHS concentration detected in supernatant cultures is maintained relatively constant during the stationary phase) [Garcia 2017]; physiological function (Escherichia coli strain PB12.SA22 and the derivatives ydiB- and ydiB+ are evaluated for their ability to produce shikimate (SA), quinate (QA), 3-dehydroshikimate (DHS), and 3-dehydroquinate (DHQ) in batch culture fermentations growing in 1-l fermentors using 500 ml of a mineral broth supplemented with 25 g/l glucose and 15 g/l YE. Biomass and glucose consumption and the production of aromatic intermediates of the SA pathway, SA, QA, DHQ, and DHS are determined for all derivatives, overview. The highest production of DHQ and DHS is 0.07 and 0.074 g/l, respectively. SA and QA are produced during the early exponential stage, as these compounds are detected during the first 5 h of cultivation (SA = 0.49 g/l and QA = 0.38 g/l, respectively). In the stationary stage and until 20 h of cultivation, this strain consumes the remaining residual glucose. From this time until the end of fermentation, the supernatant concentration of detected SA shows no significant changes, reaching 8.2 g/l by the end of fermentation (50 h), whereas the final QA concentration is 1.52 g/l) [Garcia 2017]; physiological function (inactivation of ydiB results in a 75% decrease in the molar yield of quinic acid and a 6.17% reduction in the yield of quinic acid (mol/mol) relative to shikimic acid with respect to the parental strain. The overexpression of ydiB causes a 500% increase in the molar yield of quinic acid and results in a 152% increase in quinic acid (mol/mol) relative to shikimic acid, with a sharp decrease in shikimic acid production) [Garcia 2017]
Variants in Escherichia coli: D107A (site-directed mutagenesis) [Lindner 2005]; K71G (site-directed mutagenesis) [Lindner 2005]; N92A (site-directed mutagenesis) [Lindner 2005]; Q262A (site-directed mutagenesis) [Lindner 2005]; S22A (site-directed mutagenesis) [Lindner 2005]; S67A (site-directed mutagenesis, increased activity compared to wild type enzyme) [Lindner 2005]; T106A (site-directed mutagenesis) [Lindner 2005]; Y39F (site-directed mutagenesis) [Lindner 2005]; construction of an enzyme ydiB- knockout mutant JM101 strain. Fermentation processes for the production of shikimate in overproducing strains of Escherichia coli result in the simultaneous synthesis of quinic acid and 3-dehydroshikimic acid. The production of high amounts of these byproducts significantly reduces the yield of shikimate, and more importantly, the presence of quinate impairs the efficiency of shikimate extraction from supernatant cultures, reducing its purity and increasing downstream processing costs. The inactivation of the ydiB gene increases the molar proportion of shikimate and 3-dehydroshikimate with respect to quinate, showing a molar ratio of 0.81/0.05/0.14 (mol/mol/mol) of shikimate/quinate/3-dehydroshikimate. In this derivative strain, quinate production is 6.17% relative to shikimate (mol/mol), indicating that the inactivation of ydiB is a suitable strategy to reduce quinate production below 10% (mol/mol) relative to ahkimate in culture fermentations for shikimate production [Garcia 2016]; ydiB-encoded enzyme knockout in Escherichia coli strain PB12 [Garcia 2017]
Subunits in Escherichia coli: dimer [Michel 2003]; homodimer [Benach 2003]; dimer (2 * 31350, wild type enzyme, gel filtration) [Lindner 2005]
Molecular weight in Escherichia coli: 64000 Da (apoprotein, gel filtration) [Michel 2003]; 31350 Da (2 * 31350, wild type enzyme, gel filtration) [Lindner 2005]; 33000 Da (SDS-PAGE, mutant N92A) [Lindner 2005]; 57000 Da (SDS-PAGE, wild type enzyme) [Lindner 2005]
pH optimum in Escherichia coli: 9 (assay at) [Michel 2003]; 10.6 (assay at) [Benach 2003]
Temperature optimum in Escherichia coli: 20 °C (assay at) [Michel 2003]; 25 °C (assay at) [Benach 2003]
Crystal structure in Escherichia coli: YdiB, with bound cofactors NAD+ or NADP+ [Michel 2003]
Cloning in Escherichia coli: ydiB gene, expression in Escherichia coli BL21(DE3) [Benach 2003]; gene ydiB, recombinant overexpression in Escherichia coli strain PB12 causing a 500% increase in the molar yield of quinate and results in a 152% increase in quinate (mol/mol) relative to shikimate, with a sharp decrease in shikimate production. Transcriptomic analysis of PB12.SA22 and ydiB derivative strains [Garcia 2016]; gene ydiB, the ydiB gene s cloned into plasmid pTOPO aroB aroE , resulting in the pTOPO ydiB aroB aroE derivative, enzyme overexpression in Escherichia coli strain PB12, quantitative RT-PCR analysis, coexpression of plasmid pTOPO aroB aroE and pJLB aroG fbr tktA and the cultivation of this derivative in Escherichia coli strain PB12.SA2 resulting in very high level expression of gene ydiB during exponential and stationary growth stages [Garcia 2017]
Application in Escherichia coli: pharmacology (enzymes of the shikimate pathway has been promoted as a target for the development of antimicrobial agents) [Benach 2003]; agriculture (development of novel herbicides) [Lindner 2005]; medicine (development of novel antimicrobial agents) [Lindner 2005]; synthesis (enzyme YdiB displays a clear activity on quinate, with either NADP+ or NAD+ as a cofactor in addition to shikimate, making this enzyme an important candidate for quinate production. Production of shikimate, quinate, 3-dehydroshikimate and other aromatic derivatives in strain PB12.SA22 during batch culture fermentation) [Garcia 2016]
Names used in Escherichia coli: YdiB is a class A NAD(P)+-dependent oxidoreductase [Benach 2003]; quinate/shikimate 5-dehydrogenase [Lindner 2005]; YdiB [Lindner 2005, Singh 2005, Garcia 2016, Garcia 2017]; quinate/shikimate dehydrogenase [Singh 2005, Garcia 2016, Garcia 2017]; NAD+-dependent enzyme quinate/shikimate dehydrogenase [Garcia 2017]

Protein in Corynebacterium glutamicum: aroE (A4QB65) [Kubota 2013]; aroE (Q9X5C9) [Höppner 2013]; aroE (A4QB65), aroE (Q9X5C9) [Peek 2015]
Reaction and mechanism in Corynebacterium glutamicum: L-quinate + NAD(P)+ = 3-dehydroquinate + NAD(P)H + H+ (catalytic reaction mechanism) [Peek 2015]; shikimate + NAD(P)+ = 3-dehydroshikimate + NAD(P)H + H+ (catalytic reaction mechanism) [Peek 2015]
Natural substrates and products in Corynebacterium glutamicum: L-quinate + NAD+ -> 3-dehydroquinate + NADH + H+ [Kubota 2013, Höppner 2013]; shikimate + NAD+ -> 3-dehydroshikimate + NADH + H+ [Kubota 2013, Höppner 2013]; the enzyme CglQSDH shows a substrate preference for quinate compared with shikimate both at the pH optimum and in a physiological pH range, which is a remarkable contrast to closely related SDH/QDH enzymes [Höppner 2013]; L-quinate + NAD+ <=> 3-dehydroquinate + NADH + H+ [Peek 2015]; L-quinate + NADP+ <=> 3-dehydroquinate + NADPH + H+ [Peek 2015]; shikimate + NAD+ <=> 3-dehydroshikimate + NADH + H+ [Peek 2015]; shikimate + NADP+ <=> 3-dehydroshikimate + NADPH + H+ [Peek 2015]
Substrates and products in Corynebacterium glutamicum: QsuD reduces 3-dehydroquinate using NADH and oxidizes quinate using NAD+ as cofactor [Kubota 2013]; the enzyme is capable of recognizing both quinate and shikimate, it is usually considered to have dual substrate specificity [Peek 2015]
Cofactors in Corynebacterium glutamicum: the turnover number is lower with NADP+ instead of NAD+ as cofactor. NADP(H) is just only for 3-dehydroquinate reduction by the enzyme [Kubota 2013]; NAD+ [Kubota 2013, Höppner 2013]; NADH [Kubota 2013, Höppner 2013]; CglQSDH is strictly NAD(H)-dependent due to structural features [Höppner 2013]; NAD+ (dependent on) [Peek 2015]; NADH (dependent on) [Peek 2015]; NADP+ [Peek 2015]; NADPH [Peek 2015]
KM in Corynebacterium glutamicum: Michaelis constant with quinate as substrate is lower than that with shikimate under optimal conditions [Kubota 2013]; 0.42 mM for 3-dehydroquinate (pH 7.0, temperature not specified in the publication, recombinant enzyme, with NADH) [Kubota 2013]; 0.444 mM for L-quinate (pH 7.0, temperature not specified in the publication, recombinant enzyme, with NAD+) [Kubota 2013]; 1.141 mM for 3-dehydroquinate (pH 7.0, temperature not specified in the publication, recombinant enzyme, with NADPH) [Kubota 2013]; 1.299 mM for shikimate (pH 7.0, temperature not specified in the publication, recombinant enzyme, with NAD+) [Kubota 2013]; 5.933 mM for 3-dehydroshikimate (pH 7.0, temperature not specified in the publication, recombinant enzyme, with NADH) [Kubota 2013]; 0.13 mM for NAD+ (pH 7.5, 30°C, with quinate) [Höppner 2013]; 0.28 mM for NAD+ (pH 9.0-9.5, 30°C, with quinate) [Höppner 2013]; 0.46 mM for NAD+ (pH 10.0-10.5, 30°C, with shikimate) [Höppner 2013]; 0.87 mM for NAD+ (pH 7.5, 30°C, with shikimate) [Höppner 2013]; 1.56 mM for L-quinate (pH 7.5, 30°C, with NAD+) [Höppner 2013]; 2.38 mM for L-quinate (pH 9.0-9.5, 30°C, with NAD+) [Höppner 2013]; 10.16 mM for shikimate (pH 7.5, 30°C, with NAD+) [Höppner 2013]; 55.88 mM for shikimate (pH 10.0-10.5, 30°C, with NAD+) [Höppner 2013]; 0.018 mM for NAD+ (with shikimate, pH 8.6, 30°C) [Peek 2015]; 0.187 mM for shikimate (with NADP+, pH 7.0, 30°C) [Peek 2015]; 0.2 mM for 3-dehydroshikimate (with NADPH, pH 7.0, 30°C) [Peek 2015]; 0.26 mM for shikimate (with NAD+, pH 8.6, 30°C) [Peek 2015]; 2.541 mM for L-quinate (with NADPH, pH 7.0, 30°C) [Peek 2015]
kcat in Corynebacterium glutamicum: 1.75 s-1 for shikimate (pH 7.0, temperature not specified in the publication, recombinant enzyme, with NAD+) [Kubota 2013]; 5.67 s-1 for 3-dehydroshikimate (pH 7.0, temperature not specified in the publication, recombinant enzyme, with NADH) [Kubota 2013]; 9.31 s-1 for 3-dehydroquinate (pH 7.0, temperature not specified in the publication, recombinant enzyme, with NADPH) [Kubota 2013]; 14.6 s-1 for L-quinate (pH 7.0, temperature not specified in the publication, recombinant enzyme, with NAD+) [Kubota 2013]; 114 s-1 for 3-dehydroquinate (pH 7.0, temperature not specified in the publication, recombinant enzyme, with NADH) [Kubota 2013]; 30.13 s-1 for shikimate (pH 7.5, 30°C, with NAD+) [Höppner 2013]; 43.67 s-1 for NAD+ (pH 7.5, 30°C, with quinate) [Höppner 2013]; 50.82 s-1 for L-quinate (pH 7.5, 30°C, with NAD+) [Höppner 2013]; 61.12 s-1 for NAD+ (pH 7.5, 30°C, with shikimate) [Höppner 2013]; 104.9 s-1 for L-quinate (pH 9.0-9.5, 30°C, with NAD+) [Höppner 2013]; 105.8 s-1 for NAD+ (pH 10.0-10.5, 30°C, with shikimate) [Höppner 2013]; 214.1 s-1 for shikimate (pH 10.0-10.5, 30°C, with NAD+) [Höppner 2013]; 223.1 s-1 for NAD+ (pH 9.0-9.5, 30°C, with quinate) [Höppner 2013]; 0.036 s-1 for L-quinate (with NADPH, pH 7.0, 30°C) [Peek 2015]; 9.6 s-1 for shikimate (with NAD+, pH 8.6, 30°C) [Peek 2015]; 31.1 s-1 for shikimate (with NADP+, pH 7.0, 30°C) [Peek 2015]; 329 s-1 for 3-dehydroshikimate (with NADPH, pH 7.0, 30°C) [Peek 2015]
kcat/KM in Corynebacterium glutamicum: 0.96 mM-1 s-1 for 3-dehydroshikimate (pH 7.0, temperature not specified in the publication, recombinant enzyme, with NADH) [Kubota 2013]; 1.35 mM-1 s-1 for shikimate (pH 7.0, temperature not specified in the publication, recombinant enzyme, with NAD+) [Kubota 2013]; 8.16 mM-1 s-1 for 3-dehydroquinate (pH 7.0, temperature not specified in the publication, recombinant enzyme, with NADPH) [Kubota 2013]; 32.88 mM-1 s-1 for L-quinate (pH 7.0, temperature not specified in the publication, recombinant enzyme, with NAD+) [Kubota 2013]; 271.4 mM-1 s-1 for 3-dehydroquinate (pH 7.0, temperature not specified in the publication, recombinant enzyme, with NADH) [Kubota 2013]; 3.1 mM-1 s-1 for shikimate (pH 7.5, 30°C, with NAD+) [Höppner 2013]; 4.24 mM-1 s-1 for shikimate (pH 10.0-10.5, 30°C, with NAD+) [Höppner 2013]; 33.3 mM-1 s-1 for L-quinate (pH 7.5, 30°C, with NAD+) [Höppner 2013]; 44.05 mM-1 s-1 for L-quinate (pH 9.0-9.5, 30°C, with NAD+) [Höppner 2013]; 71.58 mM-1 s-1 for NAD+ (pH 7.5, 30°C, with shikimate) [Höppner 2013]; 329.1 mM-1 s-1 for NAD+ (pH 7.5, 30°C, with quinate) [Höppner 2013]; 464.7 mM-1 s-1 for NAD+ (pH 10.0-10.5, 30°C, with shikimate) [Höppner 2013]; 826.6 mM-1 s-1 for NAD+ (pH 9.0-9.5, 30°C, with quinate) [Höppner 2013]
Function in Corynebacterium glutamicum: physiological function (QsuD is essential for growth on shikimate and quinate as sole carbon sources, suggesting that it is the key enzyme for shikimate/quinate utilization) [Kubota 2013]; substrate binding site structure, overview. Quinate binding causes a slight closure of the N- and C-terminal domain of CglQSDH. Shikimate binding causes a alternative side-chain conformation of Lys73 [Höppner 2013]; evolution (SDH is the archetypal member of a large protein family, which contains at least four additional functional classes with diverse metabolic roles. The different members of the SDH family share a highly similar three-dimensional structure and utilize a conserved catalytic mechanism, but exhibit distinct substrate preferences) [Peek 2015]; malfunction (disruption of the qdh gene in prevents growth on both compounds, demonstrating the important role of the enzyme in hydroaromatic catabolism) [Peek 2015]; metabolism (the enzyme catalyzes the fourth step of the shikimate pathway, a conserved biosynthetic route in plants, fungi, bacteria, and apicomplexan parasites) [Peek 2015]; physiological function (shikimate dehydrogenase catalyzes the NADPH-dependent reduction of 3-deydroshikimate to shikimate, an essential reaction in the biosynthesis of the aromatic amino acids and a large number of other secondary metabolites in plants and microbes. The reduced efficiency of Corynebacterium glutamicum enzyme with shikimate as a substrate may also result in part from the flexibility of the catalytic group, Lys73, which adopts multiple conformations in the shikimate-liganded enzyme structure) [Peek 2015]
Expression in Corynebacterium glutamicum: up-regulated (qsuD mRNA expression is upregulated in shikimate-grown cells relative to that in the glucose-grown cells) [Kubota 2013]
Variants in Corynebacterium glutamicum: construction of a gene qsuD deletion mutant. Cell cultures of the qsuD-deficient strain in glucose-containing medium are light yellow, whereas those of the wild-type in shikimate or quinate-containing medium are brown [Kubota 2013]
Subunits in Corynebacterium glutamicum: homodimer (2 * 30000, about, recombinant enzyme, SDS-PAGE) [Kubota 2013]; enzyme three-dimensional structure determination, analysis, and comparisons, overview. The N-terminal or catalytic domain comprises residues 1 to 113 and 256 to 283, whereas the C-terminal or nucleotide-binding domain is build up of residues 114 to 255. The catalytic domain forms an open alpha/beta sandwich, which is characteristic for enzymes of the SDH/QDH family. The substrate-binding site is located in the N-terminal domain, close to the nicotinamide ring of the cofactor [Höppner 2013]; dimer [Peek 2015]
Molecular weight in Corynebacterium glutamicum: 30000 Da [Kubota 2013]; 60000 Da (about, gel filtration) [Kubota 2013]
pH optimum in Corynebacterium glutamicum: 6 (reduction of 3-dehydroquinate with NADH) [Kubota 2013]; 8.5 (oxidation of quinate with NAD+) [Kubota 2013]; 9-9.5 (quinate oxidation) [Höppner 2013]; 10-10.5 (shikimate oxidation) [Höppner 2013]; 7 (assay at) [Peek 2015]; 8.6 (assay at) [Peek 2015]
pH range in Corynebacterium glutamicum: the catalytic reaction of QsuD is highly susceptible to pH [Kubota 2013]
Temperature optimum in Corynebacterium glutamicum: 30 °C (assay at) [Höppner 2013, Peek 2015]
Crystal structure in Corynebacterium glutamicum: purified enzyme with bound NAD+ in a binary complex, and as ternary complexes with NADH plus either shikimate or quinate, sitting drop vapour diffusion method, for the ternary complexes: mixing of 0.002 ml of 10 mg/ml protein in 50 mM Tris-HCl, pH 7.5, 500 mM NaCl, 20% v/v glycerol, with 1 mM NAD+/NADH or additonally with 35 mM of either quinate or shikimate, with 0.002 ml of crystallization solution containing for the QSDH-NAD+ crystals 1.6 M trisodium citrate, pH 6.5-6.9, 25-62 mM CoCl2, or for crystals of the QSDH-quinate-NADH and QSDH-shikimate-NADH 24% w/v polyethylene glycol 6000, 360-400 mM CaCl2, 100 mM Tris-HCl, pH 8.0-9.5. Crystals are soaked in a cryoprotectant containing 30% w/v polyethylene glycol 6000, 25% v/v glycerol, 100 mM Tris-HCl, pH 8.5, for 1 h, X-ray diffraction structure determination and analysis at 1.0-1.6 A resolution, structure modelling [Höppner 2013]; crystal structure analysis of binary and ternary complexes of enzyme and substrates, PDB IDs 3JYP, 2NLO, 3JYO, and 3JYQ [Peek 2015]; crystal structure determination as enzyme in binary complex with NAD+ (PDB ID 3JYO), or in ternary complex with shikimate and NADH (PDB ID 3JYQ), or in ternary complex with quinate and NADH (PDB ID 3JYP) [Peek 2015]
Cloning in Corynebacterium glutamicum: gene qsuD, recombinant expression in Escherichia coli [Kubota 2013]; gene cgR_0495, recombinant expression [Peek 2015]; gene qsuD, recombinant expression [Peek 2015]
Purification in Corynebacterium glutamicum: recombinant enzyme from Escherichia coli [Kubota 2013]
Application in Corynebacterium glutamicum: drug development (the essential enzyme is a potential target for herbicides and antimicrobials) [Peek 2015]
Names used in Corynebacterium glutamicum: cgR_0495 [Kubota 2013]; qsuD [Kubota 2013, Höppner 2013]; cgl0424 [Höppner 2013]; QSDH [Höppner 2013]; quinate/shikimate dehydrogenase [Höppner 2013, Peek 2015]

References:
[Michel 2003] Michel, G.; Roszak, A.W.; Sauvé, V.; Maclean, J.; Matte, A.; Coggins, J.R.; Cygler, M.; Lapthorn, A.J. Structures of shikimate dehydrogenase AroE and its paralog YdiB. A common structural framework for different activitie (2003), J. Biol. Chem., 278, 19463-19472.
[Benach 2003] Benach, J.; Lee, I.; Edstrom, W.; Kuzin, A.P.; Chiang, Y.; Acton, T.B.; Montelione, G.T.; Hunt, J.F. The 2.3-Å crystal structure of the shikimate 5-dehydrogenase orthologue YdiB from Escherichia coli suggests a novel catalytic environment for an NAD-dependent dehydrogenase (2003), J. Biol. Chem., 278, 19176-19182.
[Lindner 2005] Lindner, H.A.; Nadeau, G.; Matte, A.; Michel, G.; Menard, R.; Cygler, M. Site-directed mutagenesis of the active site region in the quinate/shikimate 5-dehydrogenase YdiB of Escherichia coli (2005), J. Biol. Chem., 280, 7162-7169.
[Singh 2005] Singh, S.; Korolev, S.; Koroleva, O.; Zarembinski, T.; Collart, F.; Joachimiak, A.; Christendat, D. Crystal structure of a novel shikimate dehydrogenase from Haemophilus influenzae (2005), J. Biol. Chem., 280, 17101-17108.
[Kubota 2013] Kubota, T.; Tanaka, Y.; Hiraga, K.; Inui, M.; Yukawa, H. Characterization of shikimate dehydrogenase homologues of Corynebacterium glutamicum (2013), Appl. Microbiol. Biotechnol., 97, 8139-8149.
[Höppner 2013] Höppner, A.; Schomburg, D.; Niefind, K. Enzyme-substrate complexes of the quinate/shikimate dehydrogenase from Corynebacterium glutamicum enable new insights in substrate and cofactor binding, specificity, and discrimination (2013), Biol. Chem., 394, 1505-1516.
[Peek 2015] Peek, J.; Christendat, D. The shikimate dehydrogenase family: functional diversity within a conserved structural and mechanistic framework (2015), Arch. Biochem. Biophys., 566, 85-99.
[Garcia 2016] Garcia, S.; Flores, N.; De Anda, R.; Hernandez, G.; Gosset, G.; Bolivar, F.; Escalante, A. The role of the ydiB gene, which encodes quinate/shikimate dehydrogenase, in the production of quinic, dehydroshikimic and shikimic acids in a PTS- strain of Escherichia coli (2016), J. Mol. Microbiol. Biotechnol., 27, 11-21.
[Garcia 2017] Garcia, S.; Flores, N.; De Anda, R.; Hernandez, G.; Gosset, G.; Bolivar, F.; Escalante, A. The role of the ydiB gene, which encodes quinate/shikimate dehydrogenase, in the production of quinic, dehydroshikimic and shikimic acids in a PTS-strain of Escherichia coli (2017), J. Mol. Microbiol. Biotechnol., 27, 11-21 .